Reactions and enzymes of one metabolic pathway
- glucose-1-phosphate thymidylyltransferase (EC 2.7.7.24) [Escherichia coli K-12 rfbA, rffH; Bacillus subtilis subsp. subtilis str. 168 rmlA]; UTP-monosaccharide-1-phosphate uridylyltransferase (EC 2.7.7.64) [Arabidopsis thaliana USP]; UTP-glucose-1-phosphate uridylyltransferase (EC 2.7.7.9) [Homo sapiens UGP2; Mus musculus Ugp2; Saccharomyces cerevisiae S288C UGP1, YHL012W; Escherichia coli K-12 galF, galU; Arabidopsis thaliana GLCNAC1PUT2, UGP1, UGP2, UGP3; Bacillus subtilis subsp. subtilis str. 168 gtaB, yngB, ytdA]: dTTP + alpha-D-glucose 1-phosphate = diphosphate + dTDP-alpha-D-glucose
   note: natural substrates
   ids: KEGG R02328; MetaCyc DTDPGLUCOSEPP-RXN; SABIO-RK 2281,8935; BRENDA BR47871,BS426212
- dTDP-3-amino-3,6-dideoxy-alpha-D-glucopyranose N,N-dimethyltransferase (EC 2.1.1.235): 2 S-adenosyl-L-methionine + dTDP-3-amino-3,6-dideoxy-alpha-D-glucopyranose = 2 S-adenosyl-L-homocysteine + dTDP-3-dimethylamino-3,6-dideoxy-alpha-D-glucopyranose
   note: N,N-dimethyltransferase,TylM1; natural substrates
   ids: KEGG R06439; MetaCyc RXN-12772; BRENDA BR49871
- dTDP-3-amino-3,6-dideoxy-alpha-D-glucopyranose transaminase (EC 2.6.1.89): dTDP-3-amino-3,6-dideoxy-alpha-D-glucopyranose + 2-oxoglutarate = dTDP-3-dehydro-6-deoxy-alpha-D-glucopyranose + L-glutamate
   note: natural substrates
   ids: KEGG R06423; MetaCyc RXN-12810; BRENDA BR49899
- TDP-4-oxo-6-deoxy-alpha-D-glucose-3,4-oxoisomerase (dTDP-3-dehydro-6-deoxy-alpha-D-glucopyranose-forming) (EC 5.3.2.4): dTDP-4-dehydro-6-deoxy-alpha-D-glucopyranose = dTDP-3-dehydro-6-deoxy-alpha-D-glucopyranose
   note: natural substrates
   ids: KEGG R06424; MetaCyc RXN-12840; BRENDA BR49957
- dTDP-glucose 4,6-dehydratase (EC 4.2.1.46) [Escherichia coli K-12 rfbB, rffG; Bacillus subtilis subsp. subtilis str. 168 rfbB]; UDP-glucose 4,6-dehydratase (EC 4.2.1.76) [Homo sapiens TGDS; Mus musculus Tgds; Arabidopsis thaliana RHM1, RHM2, RHM3]: dTDP-alpha-D-glucose = dTDP-4-dehydro-6-deoxy-alpha-D-glucose + H2O
   note: natural substrates
   ids: KEGG R06513; MetaCyc DTDPGLUCDEHYDRAT-RXN; SABIO-RK 2648,8948; BRENDA BR425
Gene names in square brackets are Swiss-Prot proteins with that EC number.

Pathway: dTDP-alpha-D-mycaminose biosynthesis (MetaCyc pathway; reactions matched in BKMS-react)